A biochemical reaction

[Equation]
UDP-glucose + 7,8-Dihydroxycoumarin <=> UDP + Daphnin

[Compounds]
* UDP (C00015, C9H14N2O12P2)
* UDP-glucose (C00029, C15H24N2O17P2)
* Daphnin (C01421, C15H16O9)
* 7,8-Dihydroxycoumarin (C03093, C9H6O4)

[Substrate-product pairs]
* UDP / UDP-glucose (RC00005)
* Daphnin / 7,8-Dihydroxycoumarin (RC00171)

Name of this reaction: UDPglucose:7,8-dihydroxycoumarin 7-O-beta-D-glucosyltransferase
KEGG reaction R03548

[Enzymes]
* o-dihydroxycoumarin 7-O-glucosyltransferase (EC 2.4.1.104)

[Cross-references]
* RHEA: 14328
